Signalling family: Signaling by Dehydroepiandrosterone
Organism: Homo sapiens
Source: CellPhoneDB v5

Ligand -> receptor pairs (+ joins subunits):
DHEAsulfate (made or released through SULT1E1) -> PPARG (ligand-receptor)
DHEAsulfate (made or released through SULT1E1) -> PPARD (ligand-receptor)
DHEAsulfate (made or released through SULT1E1) -> PPARA (ligand-receptor)
DHEAsulfate (made or released through SULT2A1) -> PPARG (ligand-receptor)
DHEAsulfate (made or released through SULT2A1) -> PPARD (ligand-receptor)
DHEAsulfate (made or released through SULT2A1) -> PPARA (ligand-receptor)
DHEAsulfate (made or released through SULT1A1) -> PPARG (ligand-receptor)
DHEAsulfate (made or released through SULT1A1) -> PPARD (ligand-receptor)
DHEAsulfate (made or released through SULT1A1) -> PPARA (ligand-receptor)
Dehydroepiandrosterone (made or released through UBASH3B) -> NR1I2 (ligand-receptor)
Dehydroepiandrosterone (made or released through UBASH3B) -> ESR1 (ligand-receptor)
Dehydroepiandrosterone (made or released through UBASH3B) -> PPARA (ligand-receptor; PMID 18079279)

Ligand-side genes: SULT1A1 (Sulfotransferase 1A1); SULT1E1 (Sulfotransferase 1E1); SULT2A1 (Sulfotransferase 2A1); UBASH3B (Ubiquitin-associated and SH3 domain-containing protein B)
Receptor genes: ESR1 (Estrogen receptor); NR1I2 (Nuclear receptor subfamily 1 group I member 2); PPARA (Peroxisome proliferator-activated receptor alpha); PPARD (Peroxisome proliferator-activated receptor delta); PPARG (Peroxisome proliferator-activated receptor gamma)